MNXR144672: Inositol phosphorylceramide synthase (ceramide-1, 26C), yeast-specific

Reaction: 100 N-hexacosanoylsphinganine (MNXM63798) + 1-Phosphatidyl-myo-inositol (MNXM730340) = Inositol phosphorylceramide, ceramide-1 (26C), yeast-specific (MNXM8737) + 1,2-Diacylglycerol, yeast-specific (MNXM90149)
Not balanced or not checked.
Compounds:
- N-hexacosanoylsphinganine (MNXM63798; chebi:52962), C44H89NO3, charge 0, SMILES CCCCCCCCCCCCCCCCCCCCCCCCCC(=O)N[C@@H](CO)[C@H](O)CCCCCCCCCCCCCCC
- 1-Phosphatidyl-myo-inositol (MNXM730340; seedM:cpd11822)
- Inositol phosphorylceramide, ceramide-1 (26C), yeast-specific (MNXM8737; seedM:cpd15244)
- 1,2-Diacylglycerol, yeast-specific (MNXM90149; seedM:cpd15192)

The same reaction in each source database:
- ModelSEED rxn09598 (Inositol phosphorylceramide synthase (ceramide-1, 26C), yeast-specific; IPCS126_SC): 0.01 1-Phosphatidyl-myo-inositol + Ceramide-1 Sphinganine:n-C26:0) = 0.01 1,2-Diacylglycerol, yeast-specific + 0.01 Inositol phosphorylceramide, ceramide-1 (26C), yeast-specific
